A KEGG ortholog group

Pathways:
Glycosphingolipid biosynthesis - ganglio series (map00604)
Metabolic pathways (map01100)

Diseases:
Hereditary spastic paraplegia (H00266)

Functional classification:
KEGG Orthology (KO) > Brite Hierarchies > Protein families: signaling and cellular processes > Transporters
Transporters > Solute carrier family (SLC) > SLC33: Acetyl-CoA transporter
Transporters > Major facilitator superfamily (MFS) > Protein transporters > Peptide-acetyl-CoA transporter (PAT)

The ortholog described above: MFS transporter, PAT family, solute carrier family 33 (acetyl-CoA transportor), member 1
KEGG ortholog K03372
Symbol: SLC33A1, ACATN
EC: 2.3.1.-

Genes in model organisms:
Homo sapiens (human): SLC33A1
Mus musculus (house mouse): Slc33a1
Drosophila melanogaster (fruit fly): CG9706
Caenorhabditis elegans (nematode): T26C5.3
Rattus norvegicus (rat): Slc33a1
Danio rerio (zebrafish): slc33a1

Cross-references:
GO: 0008521
TC: 2.A.1.25

References:
Kanamori A et al. Expression cloning and characterization of a cDNA encoding a novel membrane protein required for the formation of O-acetylated ganglioside: a putative acetyl-CoA transporter. Proc Natl Acad Sci U S A 94:2897-902 (1997) PMID:9096318
